SynGO synapse annotation of Plppr4
GO-CAM causal activity model. Organism: Mus musculus.
Rationale: Figure 1: PRG-1 (gene PLPPR4) was mainly expressed on dendrites and colocalized with ProSAP2 (SHANK3) and Homer, but not Gephyrin (GPHN). Subcellular fractionation of mouse cerebral cortex revealed PRG-1 within the PSD. PRG-1 was detected in this fraction but not in the presynaptic vesicle fraction (SC+CSV). "Finally, localization at the ultrastructural level revealed DAB-reaction product, indicating PRG-1 immunolabeling exclusively at postsynaptic structures of asymmetric synapses of CA1 pyramidal cells and silver-enhanced immunogold signal of PRG-1 bordering the synaptic cleft (Figure 1D)." Based on the known transmembrane topology of this protein, "integral component of ... membrane" term was selected.. Experimental description: "Mice were anesthetized (0.5% ketamine i.p.) and transcardially perfused with 4% PFA for IHC and DIG in situ." p. 1233 antibody: PRG-1 (1:1500; custom-made antibody against aa 624-637, NP_808332) (this refseq protein accession matches uniprot sp|Q7TME0|PLPR4_MOUSE)

Annotated activities:
1. activity of Plppr4 [cell fractionation, confocal microscopy, electron microscopy, immunodetection assay, qualitative western immunoblotting: PMID 19766573]
   occurs in: postsynaptic density membrane (part of glutamatergic synapse (part of hippocampal formation)) [PMID 19766573]

Gene products: Plppr4